PKD2-PACS1 complex

Organism: Homo sapiens

Subunits
Phosphofurin acidic cluster sorting protein 1 (PACS1, UniProt Q6VY07). Coat protein that is involved in the localization of trans-Golgi network (TGN) membrane proteins that contain acidic cluster sorting motifs. Controls the endosome-to-Golgi trafficking of furin and mannose-6-phosphate receptor by connecting the acidic-cluster-containing cytoplasmic domain of these molecules with the adapter-protein complex-1 (AP-1) of endosomal clathrin- coated membrane pits. Involved in HIV-1 nef-mediated removal of MHC-I from the cell surface to the TGN
Polycystin-2 (PKD2, UniProt Q13563). Functions as a calcium permeable cation channel. PKD1 and PKD2 may function through a common signaling pathway that is necessary for normal tubulogenesis